Curated chemical-gene interactions, Comparative Toxicogenomics Database
Organism: Sus scrofa

Effects on cell and tissue processes:
- the compound affects canonical glycolysis, in Jejunum, Epithelial Cells, Cell Line (PMID 40342924)
- the compound results in increased positive regulation of cell death, in Jejunum, Epithelial Cells, Cell Line (PMID 40342924)

Compound: Disperse Blue 1 (MeSH C048853)
